# Chronic Lymphocytic Leukemia
Organism: Homo sapiens
Source: DisGeNet, disease

Members (52):
ACOXL, ARL11, ATM, BCL2, BCL6, BIRC3, BMF, BRAF, BTK, C11orf21, CCND1, CD5, CPEB1, FARP2, IGHG1, IGHV3-21, IKZF3, IL19, IL6, IRF4, ITGA4, KLRC4, LEF1, LILRA4, MTHFR, MYC, NFKBIE, P2RX7, PIK3CA, PLCG2, PMAIP1, POLB, POT1, PPP2R5C, PRKD2, PTGS2, QPCT, RBL2, RPS15, SF3B1, SP140, SRSF2, SYK, TFRC, TNFRSF11A, TNFSF11, TOPBP1, TP53, U2AF1, VDR
XPO1, ZRSR2